DRD3
Organism: Homo sapiens
Protein name: Dopamine receptor D3

Ligands in cell-cell communication lists:
- DDC (Aromatic-L-amino-acid decarboxylase): listed by OmniPath ligrecextra, Pavlicev 2017
- DDC+SLC18A1: listed by CellChatDB v2, OmniPath ligrecextra; Dopamine signalling; non-protein signaling; PMID 33750903, 35679960, 15521361
- DDC+SLC18A2: listed by CellChatDB v2, OmniPath ligrecextra; Dopamine signalling; non-protein signaling; PMID 33750903, 35679960, 15521361
- DDC+SLC6A3: listed by CellChatDB v2, OmniPath ligrecextra; Dopamine signalling; non-protein signaling; PMID 33750903, 35679960, 15521361
- Dopamine: listed by MEBOCOST, MetaLinksDB; metabolite receptor; metabolite activation; metabolite binding; score 997; PMID 18366720, 30967134, 12047334, 10578238, 23232665, 29525179, 7914177, 17616385, 17466074, 19931559, 23063408
- (-)-Morphine: listed by MetaLinksDB; metabolite binding; score 503
- 2-Arachidonyl Glycerol ether: listed by MetaLinksDB; metabolite binding; score 205
- 5-HT-DOPA (made or released through DDC): listed by CellChatDB v2; SerotoninDopamin signalling; non-protein signaling
- AGT (Angiotensinogen): listed by NicheNet v1; predicted
- APLN (Apelin): listed by NicheNet v1; predicted
- Acetaldehyde: listed by MetaLinksDB; metabolite binding; score 322
- Acetylcholine: listed by MetaLinksDB; metabolite activation; score 928
- Adenosine: listed by MetaLinksDB; metabolite binding; score 928
- Alfentanil: listed by MetaLinksDB; metabolite binding; score 273
- Amitriptyline: listed by MetaLinksDB; metabolite binding; score 614
- Amoxapine: listed by MetaLinksDB; metabolite binding; score 919; metabolite inhibition
- Amphetamine: listed by MetaLinksDB; metabolite binding; score 500
- Anandamide: listed by MetaLinksDB; metabolite binding; score 211
- C5 (Complement C5): listed by NicheNet v1; predicted
- CCL19 (C-C motif chemokine 19): listed by NicheNet v1; predicted
- CCL20 (C-C motif chemokine 20): listed by NicheNet v1; predicted
- CCL21 (C-C motif chemokine 21): listed by NicheNet v1; predicted
- CCL25 (C-C motif chemokine 25): listed by NicheNet v1; predicted
- CCL27 (C-C motif chemokine 27): listed by NicheNet v1; predicted
- CCL28 (C-C motif chemokine 28): listed by NicheNet v1; predicted
- CCL5 (C-C motif chemokine 5): listed by NicheNet v1; predicted
- CORT (Cortistatin): listed by NicheNet v1; predicted
- CXCL10 (C-X-C motif chemokine 10): listed by NicheNet v1; predicted
- CXCL11 (C-X-C motif chemokine 11): listed by NicheNet v1; predicted
- CXCL12 (Stromal cell-derived factor 1): listed by NicheNet v1; predicted
- CXCL13 (C-X-C motif chemokine 13): listed by NicheNet v1; predicted
- CXCL16 (C-X-C motif chemokine 16): listed by NicheNet v1; predicted
- CXCL2 (C-X-C motif chemokine 2): listed by NicheNet v1; predicted
- CXCL3 (C-X-C motif chemokine 3): listed by NicheNet v1; predicted
- CXCL5 (C-X-C motif chemokine 5): listed by NicheNet v1; predicted
- CXCL6 (C-X-C motif chemokine 6): listed by NicheNet v1; predicted
- CXCL9 (C-X-C motif chemokine 9): listed by NicheNet v1; predicted
- Carvedilol: listed by MetaLinksDB; metabolite binding; score 522
- Chlorpromazine: listed by MetaLinksDB; metabolite binding; score 979; metabolite inhibition
- Ciprofloxacin: listed by MetaLinksDB; metabolite binding; score 282
- Clenbuterol: listed by MetaLinksDB; metabolite binding; score 276
- Cyclohexylamine: listed by MetaLinksDB; metabolite binding; score 307
- D-Mannose: listed by MetaLinksDB; metabolite binding; score 322
- DA (made or released through TH+DDC+SLC18A1+SLC18A2): listed by NeuronChatDB; Neurotransmitter
- Desipramine: listed by MetaLinksDB; metabolite binding; score 356
- Dobutamine: listed by MetaLinksDB; metabolite binding; score 253
- Dopamine (made or released through DDC+SLC18A1): listed by CellPhoneDB v5; Signaling by Serotonin/Dopamine; ligand-receptor
- Dopamine (made or released through DDC+SLC18A2): listed by CellPhoneDB v5; Signaling by Serotonin/Dopamine; ligand-receptor
- Dopamine (made or released through DDC+SLC6A3): listed by CellPhoneDB v5; Signaling by Serotonin/Dopamine; ligand-receptor
- Epinephrine: listed by MetaLinksDB; metabolite activation
- FLNA (Filamin-A): listed by Cellinker (via LIANA)
- GAL (Galanin peptides): listed by NicheNet v1; predicted
- Glycine: listed by MetaLinksDB; metabolite binding; score 351
- Histamine: listed by MetaLinksDB; metabolite binding; score 935; metabolite activation
- INSL5 (Insulin-like peptide INSL5): listed by NicheNet v1; predicted
- L-Dopa: listed by MetaLinksDB; metabolite binding; score 872; metabolite activation
- MG(0:0/20:4(5Z,8Z,11Z,14Z)/0:0): listed by MetaLinksDB; metabolite binding; score 910
- Maprotiline: listed by MetaLinksDB; metabolite binding; score 452
- NPY (Pro-neuropeptide Y): listed by NicheNet v1; predicted
- Norepinephrine: listed by MetaLinksDB; metabolite binding; score 935
- Nortriptyline: listed by MetaLinksDB; metabolite binding; score 614
- Oxymetazoline: listed by MetaLinksDB; metabolite binding; score 270
- PA(16:0/16:0): listed by MetaLinksDB; metabolite binding; score 322
- PDYN (Proenkephalin-B): listed by NicheNet v1; predicted
- PE(16:0/16:0): listed by MetaLinksDB; metabolite binding; score 322
- PENK (Proenkephalin-A): listed by NicheNet v1; predicted
- PF4 (Platelet factor 4): listed by NicheNet v1; predicted
- PMCH (Pro-MCH): listed by NicheNet v1; predicted
- PNOC (Prepronociceptin): listed by NicheNet v1; predicted
- POMC (Pro-opiomelanocortin): listed by NicheNet v1; predicted
- PPBP (Platelet basic protein): listed by NicheNet v1; predicted
- PPY (Pancreatic polypeptide prohormone): listed by NicheNet v1; predicted
- PYY (Peptide YY): listed by NicheNet v1; predicted
- Palmitic acid: listed by MetaLinksDB; metabolite binding; score 467; metabolite activation
- Pipotiazine: listed by MetaLinksDB; metabolite binding; score 946
- Polyoxyethylene 40 monostearate: listed by MetaLinksDB; metabolite binding; score 806
- Prazosin: listed by MetaLinksDB; metabolite binding; score 366
- Prostaglandin E1: listed by MetaLinksDB; metabolite binding; score 271
- Prostaglandin E2: listed by MetaLinksDB; metabolite binding; score 928
- RLN3 (Relaxin-3): listed by NicheNet v1; predicted
- Retinal: listed by MetaLinksDB; metabolite binding; score 322
- SAA1 (Serum amyloid A-1 protein): listed by NicheNet v1; predicted
- SST (Somatostatin): listed by NicheNet v1; predicted
- Serotonin: listed by MetaLinksDB; metabolite activation; metabolite binding; score 964
- SerotoninDopamin (made or released through DDC): listed by CellPhoneDB v5; Signaling by Serotonin/Dopamine; ligand-receptor
- TH (Tyrosine 3-monooxygenase): listed by HPMR (via LIANA)
- Tamsulosin: listed by MetaLinksDB; metabolite binding; score 907
- Thioproperazine: listed by MetaLinksDB; metabolite binding; score 968
- Thymidine: listed by MetaLinksDB; metabolite binding; score 205
- Trazodone: listed by MetaLinksDB; metabolite binding; score 459
- Trehalose: listed by MetaLinksDB; metabolite binding; score 322
- Valsartan: listed by MetaLinksDB; metabolite binding; score 417; metabolite activation
- beta-Ionone: listed by MetaLinksDB; metabolite binding; score 322